Reaction: UDP (MNXM1102128) + alpha-D-Galactosyl-1,3-alpha-L-fucosyl-1,2-beta-D-galactosyl-1,3-beta-N-acetylglycosyl-1-p-nitrophenyl (MNXM166948) = UDP-alpha-D-galactose (MNXM1104754) + alpha-L-Fucosyl-1,2-beta-D-galactosyl-1,3-beta-N-acetylglycosyl-1-p-nitrophenyl (MNXM166968)
Not balanced or not checked.

The same reaction in each source database:
- SABIO-RK: UDP-D-galactose + alpha-L-Fucosyl-1,2-beta-D-galactosyl-1,3-beta-N-acetylglycosyl-1-p-nitrophenyl = UDP + alpha-D-Galactosyl-1,3-alpha-L-fucosyl-1,2-beta-D-galactosyl-1,3-beta-N-acetylglycosyl-1-p-nitrophenyl

Names: fucosylgalactoside 3-alpha-galactosyltransferase
EC numbers: 2.4.1.37 (fucosylgalactoside 3-alpha-galactosyltransferase)
Source identifiers: SABIO-RK 13222
MetaNetX MNXR131857
